EGFR signaling and generation of Treg and tol-DC
Immunotherapy strategy of EGFR mutant lung cancer. Shaorong Yu, et al. Am J Cancer Res. 2018;8(10):2106-2115. PMC6220136, Figure 1

EGFR signaling and generation of Treg and tol-DC. EGFR signaling pathway activation can promote generation of Treg cells and tol-DC and maintain the suppression function of Treg cells and tol-DC.

Automatic matches of the figure's words to Homo sapiens gene names (unchecked): AREG, EGF, EGFR, JAK2, STAT3, FOXP3
